MNXR148157: phosphoinositide phospholipase C

Reaction: 1D-myo-inositol 1,4,5-trisphosphate (MNXM1103971) + 6 H(+) (MNXM1) + 1,2-Diacyl-sn-glycerol (MNXM738563) = 1-Phosphatidyl-D-myo-inositol 4,5-bisphosphate (MNXM732417) + H2O (WATER)
Mass and charge balanced.
Compounds:
- 1D-myo-inositol 1,4,5-trisphosphate (MNXM1103971; chebi:203600), C6H9O15P3, charge -6, SMILES O=P([O-])([O-])O[C@@H]1[C@H](O)[C@H](O)[C@@H](OP(=O)([O-])[O-])[C@H](OP(=O)([O-])[O-])[C@H]1O
- H(+) (MNXM1; mnx:PROTON), H, charge 1, SMILES [H+]
- 1,2-Diacyl-sn-glycerol (MNXM738563; sabiorkM:2130), C5H6O5*2, charge 0, SMILES [*]C(=O)OCC(CO)OC([*])=O
- 1-Phosphatidyl-D-myo-inositol 4,5-bisphosphate (MNXM732417; sabiorkM:7456), C11H19O19P3*2, charge 0, SMILES [*]C(=O)OCC(COP(=O)(O)OC1C(O)C(O)C(OP(=O)(O)O)C(OP(=O)(O)O)C1O)OC([*])=O
- H2O (WATER; mnx:WATER), H2O, charge 0, SMILES [H]O[H]
EC numbers: 3.1.4.11 (phosphoinositide phospholipase C)

The same reaction in each source database:
- SABIO-RK 3231: H2O + 1-Phosphatidyl-D-myo-inositol 4,5-bisphosphate = 1,2-Diacyl-sn-glycerol + D-myo-Inositol 1,4,5-trisphosphate
